# AZ2
Type: synthetic organic

Targets:
phosphatidylinositol-4,5-bisphosphate 3-kinase catalytic subunit alpha [PIK3CA] (inhibitor, inhibition; pIC50 5.4; human; PMID 30718815)
phosphatidylinositol-4,5-bisphosphate 3-kinase catalytic subunit beta [PIK3CB] (inhibitor, inhibition; pIC50 4.5; human; PMID 30718815)
phosphatidylinositol-4,5-bisphosphate 3-kinase catalytic subunit delta [PIK3CD] (inhibitor, inhibition; pKi 6.7; human; PMID 30718815)
phosphatidylinositol-4,5-bisphosphate 3-kinase catalytic subunit gamma [PIK3CG] (inhibitor, inhibition, selective; pKd 8.6; human; PMID 30718815)
phosphatidylinositol-4,5-bisphosphate 3-kinase catalytic subunit gamma [PIK3CG] (inhibitor, inhibition, selective; pIC50 9.5; human; PMID 30718815)